SPI1 (Spi-1 proto-oncogene)
Homo sapiens, HTRIdb

Content: experimentally verified transcription factor binding to human genes, grouped by technique and paper

Chromatin Immunoprecipitation, PMID 16263717 (1):
- NR3C1 (nuclear receptor subfamily 3 group C member 1)

Chromatin Immunoprecipitation, PMID 19118563 (1):
- PTGIR (prostaglandin I2 receptor)

Chromatin Immunoprecipitation, PMID 20072143 (1):
IL10

Chromatin Immunoprecipitation, PMID 20471086 (1):
ZNF300

Electrophoretic Mobility Shift Assay, PMID 10861849 (1):
- SERPINB1 (serpin family B member 1)

Electrophoretic Mobility Shift Assay, PMID 11926990 (1):
CYBB

Electrophoretic Mobility Shift Assay, PMID 15892171 (1):
- BCL6 (BCL6 transcription repressor)

Electrophoretic Mobility Shift Assay, PMID 19076642 (1):
PARG

Electrophoretic Mobility Shift Assay, PMID 21176776 (1):
IFIT3

Electrophoretic Mobility Shift Assay, PMID 9257843 (1):
LSP1

Electrophoretic Mobility Shift Assay, PMID 9490699 (1):
RNASE2
